A lipid-related gene of Rattus norvegicus (LIPID MAPS Proteome Database).

EC Number: 3.1.3.36
Summary: has inositol 5-phosphatase activity; interacts with dynamin to play a role in synaptic vesicle recycling [RGD, Feb 2006]
Catalytic Activity: 1-phosphatidyl-1D-myo-inositol 4,5- bisphosphate + H(2)O = 1-phosphatidyl-1D-myo-inositol 4-phosphate + phosphate.
Function: Inositol 5-phosphatase which has a role in clathrin- mediated endocytosis.
Similarity: Belongs to the synaptojanin family
Similarity: Contains 1 RRM (RNA recognition motif) domain
Similarity: Contains 1 SAC domain. {ECO:0000255 PROSITE- ProRule:PRU00183}.
Similarity: In the central section; belongs to the inositol 1,4,5- trisphosphate 5-phosphatase family
Subcellular Location: Cytoplasm .
Subunit: Interacts with ASH/GRB2. Interacts with PACSIN1, PACSIN2 and PACSIN3 (By similarity). Binds AMPH, SH3GL1, SH3GL2 and SH3GL3. Interacts with MYO1E (via SH3 domain). {ECO:0000250, ECO:0000269 PubMed:17257598, ECO:0000269 PubMed:9238017}.
Tissue Specificity: Isoform 1 is found in neonatal brain, and in a wide variety of adult non-neuronal tissues. Isoform 2 is expressed predominantly in the neurons, but is also found in all other tissues at much lower levels. Isoform 1 and isoform 2 are detected in the lung and heart. Isoform 1 is expressed at higher levels than isoform 2 in the testis and liver and both isoforms are not detected in the skeletal muscle. Isoform 3 with the 16-amino-acid insert is only found in the brain while isoform 3 without the 16- amino-acid insert is found in the lung.
KEGG pathways: Inositol phosphate metabolism; Metabolic pathways; Phosphatidylinositol signaling system
GO function: nucleotide binding (IEA); phosphatidylinositol-4,5-bisphosphate 5-phosphatase activity (IEA); phosphatidylinositol phosphate 5-phosphatase activity (IDA); protein complex binding (IDA); protein C-terminus binding (IPI); RNA binding (IEA); SH3 domain binding (IDA)
GO process: brain development (IEP); endocytosis (IEA); phosphatidylinositol dephosphorylation (IEA); positive regulation of gliogenesis (IMP); positive regulation of receptor-mediated endocytosis (IMP); response to cytokine (IMP); response to retinoic acid (IMP)
GO component: cytoplasm (IDA); neuron projection (IDA); protein complex (IDA)
Domains: Domain of unknown function DUF1866; Endonuclease/exonuclease/phosphatase; Inositol polyphosphate-related phosphatase; Nucleotide-binding alpha-beta plait domain; RNA recognition motif domain; SAC domain

Together, these records describe Synj1, synaptojanin 1 (Rattus norvegicus).